Caption: Simplified flavonoid pathway. One branch of this pathway yields flavanols that can be transported to the vacuole by several proposed mechanisms. Abbreviations: flavonoid 3-hydroxylase (F3H), flavonoid 3′-hydroxylase (F3′H), flavonoid 3′5′-hydroxylase (F3′5′H), dihydroflavonol 4-reductase (DFR), anthocyanidin synthase (ANS), UDP-glucose flavonoid 3-O-glucosyltransferase (UFGT), anthocyanidin reductase (ANR), and leucoanthocyanidin reductase (LAR). Modified from ; ; .
Paper: Regulation of Plant Tannin Synthesis in Crop Species. José Mora, et al. Front Genet. 2022;13:870976. PMC9108539, F3
Pathway figure: Plant Tannin Synthesis in Crop Species
